Relations of Homo sapiens SLC44A2 in Comparative Toxicogenomics Database, through Pathway Commons
This database curates links between chemicals and genes. Its gene-to-gene pairs are inferred by rule, often only because both genes are linked to the same chemical, so the cited papers may not show a direct effect.

SLC44A2 has its expression controlled by FGF2 [PMID 37664457].
SLC44A2 is affected by 17beta-estradiol [PMID 20660070]; 2,4,6-tribromophenol [PMID 31675489]; 3,3',5,5'-tetrabromobisphenol A [PMID 31675489]; 4,4'-sulfonyldiphenol [PMID 25912373]; Arsenic [PMID 18414638, 25304211]; Copper [PMID 24690739]; Lactic Acid [PMID 30851411]; N-Nitrosopyrrolidine [PMID 32234424]; O-methyleugenol [PMID 32234424]; S-(1,2-dichlorovinyl)-L-cysteine [PMID 35811015]; aristolochic acid A [PMID 33212167]; benzo[a]pyrene [PMID 27901495]; bis(2-chloroethyl) sulfide [PMID 25102026]; bisphenol A [PMID 29275510, 31675489]; cisplatin [PMID 27392435]; copper(II) sulfate [PMID 20599845]; cyclosporin A [PMID 24907557, 25562108]; decabromodiphenyl ether [PMID 31675489]; disulfiram [PMID 24690739]; doxorubicin [PMID 29803840]; ethanol [PMID 28986285, 30319688]; fonofos [PMID 22847954]; leflunomide [PMID 28988120]; lipopolysaccharide [PMID 35811015]; parathion [PMID 22847954].
SLC44A2 is affected by progesterone [PMID 20660070]; resorcinol [PMID 22623647]; ribonucleotide; silicon dioxide [PMID 25895662]; terbufos [PMID 22847954]; urethane [PMID 28818685]; valproic acid [PMID 21427059, 23179753, 28001369, 29154799]; zoledronic acid [PMID 24714768].